Pathway figure: B‐Adrenoceptor activation affects galectin‐3 as a biomarker and therapeutic target in heart disease
Paper: β‐Adrenoceptor activation affects galectin‐3 as a biomarker and therapeutic target in heart disease. Xiao‐Jun Du, et al. Br J Pharmacol. 2019 Jul;176(14):2449-2464. PMC6592856, F4

Caption: Schematic representation showing stimulation of β‐adrenoceptors (βAR) leading to activation of the Hippo signalling pathway through phosphorylation and inactivation of the transcription co‐regulator of YAP with resultant disinhibition of expression of Gal‐3 gene (Lgals3). Ep: epigenetic factors; Lats1/2: large tumour suppressor homolog1/2; Mst1/2: mammalian sterile‐20 like kinase1/2; P: phosphorylation; TAZ: transcriptional coactivator with PDZ‐binding motif; TF: transcription factors; YAP: yes‐activated protein. Possible therapeutic targets for drug intervention are indicated as inhibition (⊣) or activation (→)
